TLR Signaling
Signalling map from SPIKE. Organism: Homo sapiens.
Toll-like receptors (TLRs) are important sensors of foreign microbial components as well as products of damaged or inflamed self tissues. Upon sensing these molecules, TLRs initiate a series of downstream signaling events that drive cellular responses including the production of cytokines, chemokines, and other inflammatory mediators. This outcome results from the intracellular assembly of protein complexes that drive phosphorylation and other signaling cascades ultimately leading to chromatin remodeling and transcription factor activation. In addition to driving inflammatory responses, TLRs also regulate cell proliferation and survival which serves to expand useful immune cells and integrate inflammatory responses and tissue repair processes. In this context, central TLR signaling molecules, such as the mitogen-activated protein kinases (MAPK) and phosphoinositide 3-kinase (PI3K), play key roles. In addition, four major groups of transcription factors which are targets of TLR activation also control cell fate (IRF3 CREB, AP-1, and NFkB. | ||| | | | |

AP-1 JUN:FOS activates (+) PTGS2 by transcription regulation [PMID 11292836, 12068008]
AP-1 JUN:FOS activates (+) TNF by transcription regulation [PMID 10954918, 11991968]
AP-1 JUN:FOS activates (+) CSF2 by transcription regulation [PMID 7891702, 8289796]
AP-1 JUN:FOS activates (+) ICAM1 by transcription regulation [PMID 11786300, 12506144]
CISH inhibits (-) JAK3 by physical interaction [PMID 17312100]
CISH inhibits (-) JAK2 by physical interaction [PMID 17312100]
CISH inhibits (-) JAK1 by physical interaction [PMID 17312100]
CISH inhibits (-) TYK2 by physical interaction [PMID 17312100]
SOCS2 inhibits (-) JAK3 by physical interaction [PMID 17312100]
SOCS2 inhibits (-) JAK2 by physical interaction [PMID 17312100]
SOCS2 inhibits (-) JAK1 by physical interaction [PMID 17312100]
SOCS2 inhibits (-) TYK2 by physical interaction [PMID 17312100]
SOCS3 inhibits (-) JAK3 by physical interaction [PMID 17312100]
SOCS3 inhibits (-) JAK2 by physical interaction [PMID 17312100]
SOCS3 inhibits (-) JAK1 by physical interaction [PMID 17312100]
SOCS3 inhibits (-) TYK2 by physical interaction [PMID 17312100]
SOCS4 inhibits (-) JAK3 by physical interaction [PMID 17312100]
SOCS4 inhibits (-) JAK2 by physical interaction [PMID 17312100]
SOCS4 inhibits (-) JAK1 by physical interaction [PMID 17312100]
SOCS4 inhibits (-) TYK2 by physical interaction [PMID 17312100]
SOCS5 inhibits (-) JAK3 by physical interaction [PMID 17312100]
SOCS5 inhibits (-) JAK2 by physical interaction [PMID 17312100]
SOCS5 inhibits (-) JAK1 by physical interaction [PMID 17312100]
SOCS5 inhibits (-) TYK2 by physical interaction [PMID 17312100]
SOCS6 inhibits (-) JAK3 by physical interaction [PMID 17312100]
SOCS6 inhibits (-) JAK2 by physical interaction [PMID 17312100]
SOCS6 inhibits (-) JAK1 by physical interaction [PMID 17312100]
SOCS6 inhibits (-) TYK2 by physical interaction [PMID 17312100]
SOCS7 inhibits (-) JAK3 by physical interaction [PMID 17312100]
SOCS7 inhibits (-) JAK2 by physical interaction [PMID 17312100]
SOCS7 inhibits (-) JAK1 by physical interaction [PMID 17312100]
SOCS7 inhibits (-) TYK2 by physical interaction [PMID 17312100]
double-stranded RNA activates (+) TLR8 by physical interaction [PMID 19437550]
double-stranded RNA activates (+) TLR3 by physical interaction [PMID 17183360, 18353649]
double-stranded RNA activates (+) RIGI by physical interaction [PMID 18353649]
double-stranded RNA activates (+) MAVS by physical interaction [PMID 18353649]
TLR8 activates (+) MYD88 by physical interaction [PMID 19775907]
TLR3 activates (+) TICAM1 by physical interaction [PMID 16410796]
MAP3K10 activates (+) MAP2K6 by phosphorylation [PMID 9639556]
MAP3K10 activates (+) MAP2K3 by phosphorylation [PMID 9639556]
MAP3K11 activates (+) MAP2K6 by phosphorylation [PMID 9639556]
MAP3K11 activates (+) MAP2K3 by phosphorylation [PMID 9639556]
MAP3K12 activates (+) MAP2K6 by phosphorylation [PMID 9639556]
MAP3K12 activates (+) MAP2K3 by phosphorylation [PMID 9639556]
MAP3K4 activates (+) MAP2K4 by phosphorylation [PMID 15866172]
MAP3K4 activates (+) MAP2K6 by phosphorylation [PMID 15866172]
MAP3K5 activates (+) MAP2K6 by phosphorylation [PMID 12215209]
MAP3K5 activates (+) MAP2K3 by phosphorylation [PMID 12215209]
MAP3K9 activates (+) MAP2K6 by phosphorylation [PMID 9639556]
MAP3K9 activates (+) MAP2K3 by phosphorylation [PMID 9639556]
PAK1 activates (+) MAP2K6 by phosphorylation [PMID 15968404]
PAK1 activates (+) MAP2K3 by phosphorylation [PMID 15968404]
PAK2 activates (+) MAP2K6 by phosphorylation [PMID 15968404]
PAK2 activates (+) MAP2K3 by phosphorylation [PMID 15968404]
PAK3 activates (+) MAP2K6 by phosphorylation [PMID 15968404]
PAK3 activates (+) MAP2K3 by phosphorylation [PMID 15968404]
PAK4 activates (+) MAP2K6 by phosphorylation [PMID 15968404]
PAK4 activates (+) MAP2K3 by phosphorylation [PMID 15968404]
PAK5 activates (+) MAP2K6 by phosphorylation [PMID 15968404]
PAK5 activates (+) MAP2K3 by phosphorylation [PMID 15968404]
PAK6 activates (+) MAP2K6 by phosphorylation [PMID 15968404]
PAK6 activates (+) MAP2K3 by phosphorylation [PMID 15968404]
Viral DNA activates (+) RIGI by physical interaction [PMID 18353649]
Viral DNA activates (+) MAVS by physical interaction [PMID 18353649]
RIGI activates (+) MAVS by physical interaction [PMID 16177806]
 activates (+) TIRAP by physical interaction [PMID 16410796]
 activates (+) TIRAP by glycosylation [PMID 16410796]
AP-1 Subtype II: cJun:ATF2 activates (+) IFNB1 by transcription regulation [PMID 16410796, 16979567]
CCL4 activates (+) CCR5 by physical interaction [PMID 8663314, 12427015]
CCL8 activates (+) CCR5 by physical interaction [PMID 10477718]
IFIH1 activates (+) MAVS by physical interaction [PMID 16410796]
MAVS activates (+) TBK1 by physical interaction [PMID 16753195]
MAVS activates (+) IKK complex by physical interaction [PMID 16177806]
IFNG activates (+) Type II IFN Receptor by physical interaction [PMID 16110316]
Type II IFN Receptor activates (+) JAK2 by physical interaction [PMID 16110316]
Type II IFN Receptor activates (+) JAK1 by physical interaction [PMID 16110316]
IKBKB inhibits (-) NFKB1 by phosphorylation [PMID 12482991]
KPNA2 activates (+) IRF1 by physical interaction [PMID 17255955]
IRF1 activates (+) ISG20 by transcription regulation [PMID 15064705]
IRF1 activates (+) NOS2 by transcription regulation [PMID 9988718]
Lipopolysaccharide activates (+) TLR4 by physical interaction [PMID 18353649]
TLR4 activates (+) TIRAP by physical interaction [PMID 16410796]
TLR4 activates (+) TICAM2 by physical interaction [PMID 16410796]
TIRAP activates (+) MYD88 by physical interaction [PMID 16410796]
MED14 activates (+) IFN-Stimulated gene factor 3 by physical interaction [PMID 12509459]
IFN-Stimulated gene factor 3 activates (+) OAS1 by transcription regulation [PMID 10103191, 14559211]
IFN-Stimulated gene factor 3 activates (+) OAS3 by transcription regulation [PMID 10103191, 14559211]
IFN-Stimulated gene factor 3 activates (+) OASL by transcription regulation [PMID 10103191, 14559211]
IFN-Stimulated gene factor 3 activates (+) OAS2 by transcription regulation [PMID 10103191, 14559211]
IFN-Stimulated gene factor 3 activates (+) IRGM by transcription regulation [PMID 18086378]
IFN-Stimulated gene factor 3 activates (+) NOS2 by transcription regulation [PMID 9776360]
IFN-Stimulated gene factor 3 activates (+) IDO1 by transcription regulation [PMID 10926204]
IFN-Stimulated gene factor 3 activates (+) RSAD2 by transcription regulation [PMID 16849320]
IFN-Stimulated gene factor 3 activates (+) MX2 by transcription regulation [PMID 12657472]
IFN-Stimulated gene factor 3 activates (+) EIF2AK2 by transcription regulation [PMID 16339759]
IFN-Stimulated gene factor 3 activates (+) ADAR by transcription regulation [PMID 12396729]
IFN-Stimulated gene factor 3 activates (+) CFB by transcription regulation [PMID 11745388]
IFN-Stimulated gene factor 3 activates (+) IFIT2 by transcription regulation [PMID 9828129]
IFN-Stimulated gene factor 3 activates (+) IFIT1 by transcription regulation [PMID 9828129]
IFN-Stimulated gene factor 3 activates (+) IRF7 by transcription regulation [PMID 16110316]
OAS1 activates (+) RNASEL [PMID 20038200]
OAS3 activates (+) RNASEL [PMID 20038200]
OASL activates (+) RNASEL [PMID 20038200]
OAS2 activates (+) RNASEL [PMID 20038200]
NFKBIA inhibits (-) Nuclear factor kappa-B by physical interaction [PMID 10644043]
NFKBIB inhibits (-) Nuclear factor kappa-B by physical interaction [PMID 10644043]
NFKBIE inhibits (-) Nuclear factor kappa-B by physical interaction [PMID 10644043]
Nuclear factor kappa-B activates (+) PTGS2 by transcription regulation [PMID 9414121, 12529332, 12860389]
Nuclear factor kappa-B activates (+) CSF3 by transcription regulation [PMID 10343541, 11995880]
Nuclear factor kappa-B activates (+) TNFAIP3 by transcription regulation [PMID 12167698, 20599425]
Nuclear factor kappa-B activates (+) IER3 by transcription regulation [PMID 9703517]
Nuclear factor kappa-B activates (+) CD83 by transcription regulation [PMID 12857898]
Nuclear factor kappa-B activates (+) TNF by transcription regulation [PMID 1715367, 1916897, 7608567]
Nuclear factor kappa-B activates (+) BCL2 by transcription regulation [PMID 10085086]
Nuclear factor kappa-B activates (+) IL15 by transcription regulation [PMID 9601937]
Nuclear factor kappa-B activates (+) CSF2 by transcription regulation [PMID 11121152]
Nuclear factor kappa-B activates (+) NFKB2 by transcription regulation [PMID 7541912]
Nuclear factor kappa-B activates (+) NFKB1 by transcription regulation [PMID 1740105]
Nuclear factor kappa-B activates (+) ICAM1 by transcription regulation [PMID 7907090]
Nuclear factor kappa-B activates (+) TLR2 by transcription regulation [PMID 11254708]
Nuclear factor kappa-B activates (+) CCL5 by transcription regulation [PMID 10926836, 11295116, 11600537]
Nuclear factor kappa-B activates (+) ISG15 by transcription regulation [PMID 12354379]
Nuclear factor kappa-B activates (+) IFIT1 by transcription regulation [PMID 12354379]
Nuclear factor kappa-B activates (+) CXCL10 by transcription regulation [PMID 9788276, 10756005, 12697414]
Nuclear factor kappa-B activates (+) BIRC3 by transcription regulation [PMID 10751398]
Nuclear factor kappa-B activates (+) SOCS1 by transcription regulation [PMID 14668806]
Nuclear factor kappa-B activates (+) IFNB1 by transcription regulation [PMID 10215868]
TNFAIP3 inhibits (-) IKK complex by physical interaction [PMID 16684768]
NFKB1 inhibits (-) MAP3K8 by physical interaction [PMID 12832462]
MAP3K8 activates (+) MAP2K4 by phosphorylation [PMID 15833743]
MAP3K8 activates (+) MAP3K14 by phosphorylation [PMID 10072079]
MAP3K8 activates (+) MAP2K2 by phosphorylation [PMID 18187448]
MAP3K8 activates (+) MAP2K1 by phosphorylation [PMID 18187448]
MAP2K4 activates (+) MAPK10 by phosphorylation [PMID 11369511]
MAP2K4 activates (+) MAPK9 by phosphorylation [PMID 11369511]
MAP2K4 activates (+) MAPK8 by phosphorylation [PMID 11369511]
MAP2K4 activates (+) MAPK14 by phosphorylation [PMID 7716521]
MAP2K4 activates (+) MAPK13 by phosphorylation [PMID 7716521]
MAP2K4 activates (+) MAPK12 by phosphorylation [PMID 7716521]
MAP2K4 activates (+) MAPK11 by phosphorylation [PMID 7716521]
MAPK10 activates (+) JUN by phosphorylation [PMID 11369511]
MAPK10 activates (+) TP53 by phosphorylation [PMID 11283254]
MAPK10 activates (+) ELK1 by phosphorylation [PMID 11369511]
MAPK10 activates (+) ATF2 by phosphorylation [PMID 11369511]
MAPK9 activates (+) JUN by phosphorylation [PMID 11369511]
MAPK9 activates (+) TP53 by phosphorylation [PMID 11283254]
MAPK9 activates (+) ELK1 by phosphorylation [PMID 11369511]
MAPK9 activates (+) ATF2 by phosphorylation [PMID 11369511]
MAPK8 activates (+) JUN by phosphorylation. JNK (c-Jun N-terminal Kinase) phosphorylates several transcription factors including c-Jun after translocation to the nucleus.Generated from reactome catalysis protein_kinase_activity_of_JNK_P__cytosol_ and reaction Phosphorylation of c-Jun by Phospho-JNK [PMID 11369511]
MAPK8 activates (+) TP53 by phosphorylation [PMID 11283254]
MAPK8 activates (+) ELK1 by phosphorylation [PMID 11369511]
MAPK8 activates (+) ATF2 by phosphorylation [PMID 11369511]
MAP3K14 activates (+) IKK complex by phosphorylation [PMID 10072079]
MAP2K2 activates (+) MAPK7 by phosphorylation [PMID 18039929]
MAP2K2 activates (+) MAPK6 by phosphorylation [PMID 18039929]
MAP2K2 activates (+) MAPK4 by phosphorylation [PMID 18039929]
MAP2K2 activates (+) MAPK3 by phosphorylation [PMID 18039929]
MAP2K2 activates (+) MAPK1 by phosphorylation [PMID 18039929]
MAP2K1 activates (+) MAPK7 by phosphorylation [PMID 16251502]
MAP2K1 activates (+) MAPK6 by phosphorylation [PMID 16251502]
MAP2K1 activates (+) MAPK4 by phosphorylation [PMID 16251502]
MAP2K1 activates (+) MAPK3 by phosphorylation [PMID 16251502]
MAP2K1 activates (+) MAPK1 by phosphorylation [PMID 16251502]
MAPK7 activates (+) RPS6KA1 by phosphorylation [PMID 7688567, 8939914, 9430688, 9915826]
MAPK6 activates (+) RPS6KA1 by phosphorylation [PMID 7688567, 8939914, 9430688, 9915826]
MAPK4 activates (+) RPS6KA1 by phosphorylation [PMID 7688567, 8939914, 9430688, 9915826]
MAPK3 activates (+) RPS6KA5 by phosphorylation [PMID 11891214, 19251839]
MAPK3 activates (+) RPS6KA1 by phosphorylation [PMID 7688567, 8939914, 9430688, 9915826]
RPS6KA5 activates (+) CREB1 by phosphorylation [PMID 9687510]
MAPK1 activates (+) RPS6KA1 by phosphorylation [PMID 7688567, 8939914, 9430688, 9915826]
RPS6KA1 activates (+) CREB1 by phosphorylation [PMID 15138267]
TLR2 activates (+) TICAM2 by physical interaction [PMID 20072711]
TICAM2 activates (+) TICAM1 by physical interaction [PMID 16410796]
TICAM2 activates (+) MYD88 by physical interaction [PMID 20072711]
TICAM1 activates (+) IKBKE by physical interaction [PMID 16410796]
TICAM1 activates (+) TBK1 by physical interaction [PMID 16410796]
TICAM1 activates (+) RIPK1 by physical interaction [PMID 16410796]
TICAM1 activates (+) TRAF6 by physical interaction [PMID 16410796]
IKBKE activates (+) IRF3. Extracted automatically from Kegg XML filespath:hsa04620 [PMID 16380379]
IKBKE activates (+) IRF7 by phosphorylation [PMID 16380379]
TBK1 activates (+) IRF3 by phosphorylation [PMID 16380379]
TBK1 activates (+) IRF7 by phosphorylation [PMID 16380379]
IRF3 activates (+) IFNA1 by transcription regulation [PMID 18851954]
IRF3 activates (+) IFNA5 by transcription regulation [PMID 18851954]
IRF3 activates (+) IFNA14 by transcription regulation [PMID 18851954]
IRF3 activates (+) IFNA2 by transcription regulation [PMID 18851954]
IRF3 activates (+) IFNA6 by transcription regulation [PMID 18851954]
IRF3 activates (+) IFNA4 by transcription regulation [PMID 18851954]
IRF3 activates (+) CCL5 by transcription regulation [PMID 11991981]
IRF3 activates (+) ISG15 by transcription regulation [PMID 12354379]
IRF3 activates (+) IFIT1 by transcription regulation [PMID 12354379]
IRF3 activates (+) CXCL10 by transcription regulation. Extracted automatically from Kegg XML filespath:hsa04620 [PMID 12354379]
IRF3 activates (+) IFNB1 by transcription regulation [PMID 16410796]
IFNA1 activates (+) Type I IFN Receptor by physical interaction [PMID 16110316]
IFNA5 activates (+) Type I IFN Receptor by physical interaction [PMID 16110316]
IFNA14 activates (+) Type I IFN Receptor by physical interaction [PMID 16110316]
IFNA2 activates (+) Type I IFN Receptor by physical interaction [PMID 16110316]
IFNA6 activates (+) Type I IFN Receptor by physical interaction [PMID 16110316]
IFNA4 activates (+) Type I IFN Receptor by physical interaction [PMID 16110316]
Type I IFN Receptor activates (+) JAK1 by physical interaction [PMID 16110316]
Type I IFN Receptor activates (+) TYK2 by physical interaction [PMID 16110316]
CCL5 activates (+) CCR5 by physical interaction [PMID 10477718]
ISG15 activates (+) JAK1 by ubiquitination [PMID 14668806]
CXCL10 activates (+) CXCR3 by physical interaction [PMID 10233762, 12571234]
RIPK1 activates (+) FADD by physical interaction [PMID 11002422]
RIPK1 activates (+) IKK complex by physical interaction [PMID 12654725]
NMI activates (+) STAT1 by physical interaction [PMID 9989503, 17085014]
STAT1 activates (+) SOCS1 by transcription regulation [PMID 15240659]
SOCS1 inhibits (-) JAK3 by physical interaction [PMID 17312100]
SOCS1 inhibits (-) JAK2 by physical interaction [PMID 17312100]
SOCS1 inhibits (-) JAK1 by physical interaction [PMID 17312100]
SOCS1 inhibits (-) TYK2 by physical interaction [PMID 17312100]
JAK3 activates (+) STAT1-STAT2 heterodimer by phosphorylation [PMID 16110316]
JAK2 activates (+) STAT1-STAT2 heterodimer by phosphorylation [PMID 16110316]
JAK1 activates (+) STAT1-STAT2 heterodimer by phosphorylation [PMID 16110316]
TYK2 activates (+) STAT1-STAT2 heterodimer by phosphorylation [PMID 16110316]
RIPK2 activates (+) BCL10 by phosphorylation [PMID 10825200, 14638696, 14695475]
BCL10 activates (+) IKK complex [PMID 14695475]
TLR10 activates (+) MYD88 by physical interaction [PMID 15728506]
TLR5 activates (+) MYD88 by physical interaction [PMID 16410796]
TLR7 activates (+) MYD88. Extracted automatically from Kegg XML filespath:hsa04620 [PMID 16410796]
TLR9 activates (+) MYD88. Extracted automatically from Kegg XML filespath:hsa04620 [PMID 16410796]
MYD88 activates (+) IRAK3 by physical interaction [PMID 19775907]
MYD88 activates (+) IRAK2 by physical interaction [PMID 19775907]
MYD88 activates (+) IRAK4 by physical interaction [PMID 16410796]
MYD88 activates (+) IRAK1 by physical interaction [PMID 19775907]
IRAK3 activates (+) TRAF6 by phosphorylation [PMID 14579250]
IRAK2 activates (+) TRAF6 by phosphorylation [PMID 14579250]
IRAK4 activates (+) IRAK1 by phosphorylation [PMID 11960013, 19775907]
IRAK4 activates (+) TRAF6 by phosphorylation [PMID 14579250]
IRAK1 activates (+) IRAK1 by phosphorylation [PMID 11960013]
IRAK1 activates (+) TRAF6 by phosphorylation [PMID 14579250]
IRAK1 activates (+) IRF7 by phosphorylation [PMID 17457343]
TRAF6 activates (+) TAB3 by ubiquitination [PMID 19775907]
TRAF6 activates (+) TAB2 by ubiquitination [PMID 19775907]
TRAF6 activates (+) TAB1 by ubiquitination [PMID 19775907]
TRAF6 activates (+) MAP3K7 by ubiquitination [PMID 16410796]
TRAF6 activates (+) IRF5 by ubiquitination [PMID 18824541, 19786094]
TAB3 activates (+) MAP3K7 by physical interaction [PMID 19775907]
TAB2 activates (+) MAP3K7 by physical interaction [PMID 19775907]
TAB1 activates (+) MAP3K7 by physical interaction [PMID 19775907]
MAP3K7 activates (+) MAP3K7 by phosphorylation [PMID 19775907]
MAP3K7 activates (+) MAP2K6 by phosphorylation [PMID 14764989]
MAP3K7 activates (+) MAP2K3 by phosphorylation [PMID 14764989]
MAP3K7 activates (+) IKK complex by phosphorylation [PMID 16006187]
MAP2K6 activates (+) MAPK14 by phosphorylation [PMID 11971971]
MAP2K6 activates (+) MAPK13 by phosphorylation [PMID 11971971]
MAP2K6 activates (+) MAPK12 by phosphorylation [PMID 11971971]
MAP2K6 activates (+) MAPK11 by phosphorylation [PMID 11971971]
MAP2K3 activates (+) MAPK14 by phosphorylation [PMID 15778394]
MAP2K3 activates (+) MAPK13 by phosphorylation [PMID 15778394]
MAP2K3 activates (+) MAPK12 by phosphorylation [PMID 15778394]
MAP2K3 activates (+) MAPK11 by phosphorylation [PMID 15778394]
MAPK14 activates (+) ATF2 by phosphorylation [PMID 11369511]
MAPK13 activates (+) ATF2 by phosphorylation [PMID 11369511]
MAPK12 activates (+) ATF2 by phosphorylation [PMID 11369511]
MAPK11 activates (+) ATF2 by phosphorylation [PMID 11369511]
ATF2 activates (+) ATF3 by transcription regulation [PMID 12833146]
IRF7 activates (+) IFNB1 by transcription regulation [PMID 16410796]
IFN-Stimulated gene factor 3 consists of IRF9, STAT1, STAT2
AP-1 Subtype II: cJun:ATF2 consists of ATF2, JUN
IKK complex consists of IKBKB, CHUK
STAT1-STAT2 heterodimer consists of STAT1, STAT2

Genes (151): ADAR, ATF2, ATF3, BCL10, BCL2, BIRC3, CCL4, CCL5, CCL8, CCR5, CD83, CFB, CHUK, CISH, CREB1, CSF2, CSF3, CXCL10, CXCR3, EIF2AK2, EIF3E, ELK1, FADD, FOS, FOSB, FOSL1, FOSL2, ICAM1, IDO1, IER3, IFIH1, IFIT1, IFIT2, IFNA1, IFNA14, IFNA2, IFNA4, IFNA5, IFNA6, IFNB1, IFNG, IKBKB, IKBKE, IL15, IRAK1, IRAK2, IRAK3, IRAK4, IRF1, IRF2, IRF3, IRF4, IRF5, IRF6, IRF7, IRF8, IRF9, IRGM, ISG15, ISG20, JAK1, JAK2, JAK3, JUN, JUNB, JUND, KPNA2, MAP2K1, MAP2K2, MAP2K3, MAP2K4, MAP2K6, MAP3K10, MAP3K11, MAP3K12, MAP3K14, MAP3K4, MAP3K5, MAP3K7, MAP3K8, MAP3K9, MAPK1, MAPK10, MAPK11, MAPK12, MAPK13, MAPK14, MAPK3, MAPK4, MAPK6, MAPK7, MAPK8, MAPK9, MAVS, MED14, MX2, MYD88, NFKB1, NFKB2, NFKBIA, NFKBIB, NFKBIE, NMI, NOS2, OAS1, OAS2, OAS3, OASL, PAK1, PAK2, PAK3, PAK4, PAK5, PAK6, PTGS2, RIGI, RIPK1, RIPK2, RNASEL, RPS6KA1, RPS6KA5, RSAD2, SOCS1, SOCS2, SOCS3, SOCS4, SOCS5, SOCS6, SOCS7, STAT1, STAT2, TAB1, TAB2, TAB3, TBK1, TICAM1, TICAM2, TIRAP, TLR10, TLR2, TLR3, TLR4, TLR5, TLR7, TLR8, TLR9, TNF, TNFAIP3, TP53, TRAF6, TYK2